beta-Muricholate
KEGG compound C17726
Also called: beta-Muricholic acid; 3alpha,6beta,7beta-Trihydroxy-5beta-cholan-24-oic acid; 5beta-Cholanic acid-3alpha,6beta,7beta-triol

[Properties]
  Formula: C24H40O5
  Exact mass: 408.2876
  Mol weight: 408.57

[Pathways]
  Secondary bile acid biosynthesis (map00121)

[Classification]
  Lipids > ST  Sterol lipids > ST04 Bile acids and derivatives > ST0401 C24 bile acids, alcohols, and derivatives

[Cross-references]
  CAS: 2393-59-1
  PubChem: 96024056
  LIPIDMAPS: LMST04010067
  NIKKAJI: J367.450I
